Left side:
- 1-octadecanoyl-2-(9Z,12Z)-octadecadienoyl-sn-glycero-3-phosphocholine [1-octadecanoyl-2-[(9Z,12Z)-octadecadienoyl]-sn-glycero-3-phosphocholine]: CHEBI:84822; formula C44H84NO8P, charge 0; SMILES CCCCC/C=C\C/C=C\CCCCCCCC(=O)O[C@H](COC(=O)CCCCCCCCCCCCCCCCC)COP(=O)([O-])OCC[N+](C)(C)C
- N-(acetyl)-sphing-4-enine [N-acetylsphingosine]: CHEBI:46979; formula C20H39NO3, charge 0; SMILES CCCCCCCCCCCCC/C=C/[C@@H](O)[C@H](CO)NC(C)=O
Right side:
- 1-(9Z,12Z-octadecadienoyl)-N-acetylsphing-4-enine [1-O-linoleoyl-N-acetylsphingosine]: CHEBI:76086; formula C38H69NO4, charge 0; SMILES CCCCC/C=C\C/C=C\CCCCCCCC(=O)OC[C@H](NC(C)=O)[C@H](O)/C=C/CCCCCCCCCCCCC
- 1-octadecanoyl-sn-glycero-3-phosphocholine [1-stearoyl-sn-glycero-3-phosphocholine]: CHEBI:73858; formula C26H54NO7P, charge 0; SMILES CCCCCCCCCCCCCCCCCC(=O)OC[C@@H](O)COP(=O)([O-])OCC[N+](C)(C)C
Reaction SMILES (left to right): [H][C@@](COC(=O)CCCCCCCCCCCCCCCCC)(COP(=O)([O-])OCC[N+](C)(C)C)OC(=O)CCCCCCC/C=C\C/C=C\CCCCC.CCCCCCCCCCCCC/C=C/[C@@H](O)[C@H](CO)NC(C)=O>>CCCCC/C=C\C/C=C\CCCCCCCC(=O)OC[C@H](NC(C)=O)[C@H](O)/C=C/CCCCCCCCCCCCC.CCCCCCCCCCCCCCCCCC(=O)OC[C@@H](O)COP(=O)([O-])OCC[N+](C)(C)C
Status: approved, chemically balanced.

Enzymes curated in Swiss-Prot (5 proteins, 5 organisms):
- Homo sapiens (Human): PLA2G15, Lysosomal phospholipase A and acyltransferase (Q8NCC3; physiological direction left-to-right; experimental; PMID:29724779)
- Bos taurus (Bovine): PLA2G15, Lysosomal phospholipase A and acyltransferase (Q8WMP9; physiological direction left-to-right; by similarity)
- Canis lupus familiaris (Dog) (Canis familiaris): PLA2G15, Lysosomal phospholipase A and acyltransferase (Q6XPZ3; physiological direction left-to-right; by similarity)
- Mus musculus (Mouse): Pla2g15, Lysosomal phospholipase A and acyltransferase (Q8VEB4; physiological direction left-to-right; by similarity)
- Rattus norvegicus (Rat): Pla2g15, Lysosomal phospholipase A and acyltransferase (Q675A5; physiological direction left-to-right; by similarity)

Literature: PMID:29724779

These participants make up RHEA:57108: 1-octadecanoyl-2-(9Z,12Z)-octadecadienoyl-sn-glycero-3-phosphocholine + N-(acetyl)-sphing-4-enine = 1-(9Z,12Z-octadecadienoyl)-N-acetylsphing-4-enine + 1-octadecanoyl-sn-glycero-3-phosphocholine
Specific form of: N-(acetyl)-sphing-4-enine + a 1,2-diacyl-sn-glycero-3-phosphocholine = 1-O-acyl-N-(acetyl)-sphing-4-enine + a 1-acyl-sn-glycero-3-phosphocholine (RHEA:44508)
